L-arabinose degradation II

Organisms with evidence: Aspergillus niger, Aspergillus oryzae, Penicillium chrysogenum, Trichoderma reesei
Source: MetaCyc
The source copy stores no step order; order and directions below are inferred from shared metabolites.

Reactions in order:
1. xylitol + NADP+ <=> L-xylulose + NADPH + H+ (EC 1.1.1.10; L-XYLULOSE-REDUCTASE-RXN)
   enzyme: L-xylulose reductase [Mesocricetus auratus], encoded by DCXR (Q91XV4)
   enzyme: L-xylulose reductase, gene not recorded (protein L-xylulose reductase subunit); inhibited by NADP+ (competitive), NADPH (competitive), L-xylulose
   enzyme: L-xylulose reductase [Trichoderma reesei], encoded by lxr3 (TRIREDRAFT_60033)
   enzyme: xylitol dehydrogenase [Aspergillus niger], encoded by lxrA
2. L-xylulose + NADH + H+ <=> L-arabinitol + NAD+ (EC 1.1.1.12; L-ARABINITOL-4-DEHYDROGENASE-RXN)
   enzyme: L-arabinitol 4-dehydrogenase [Trichoderma reesei], encoded by lad1 (Q96V44)
   enzyme: L-arabitol dehydrogenase [Aspergillus niger], encoded by ladA (An01g10920)
   enzyme: L-arabitol dehydrogenase [Mycobacterium smegmatis], encoded by eltD (MSMEG_3265)
3. L-arabinitol + NADP+ <=> L-arabinose + NADPH + H+ (EC 1.1.1.21; RXN-8772)
   enzyme: L-arabinose reductase [Aspergillus niger], encoded by larA (A2QBD7)
   enzyme: L-arabinose reductase [Trichoderma reesei], encoded by xyl1 (Q876L8)

Genes (8): DCXR, lxr3, lxrA, lad1, ladA, eltD, larA, xyl1

Identifier: PWY-5515
Pathway class: L-arabinose Degradation
Part of: superpathway of pentose and pentitol degradation
Expected taxonomic range: Fungi
References: PMID 16321042, 23506391, 20654618, 11514550, 21212945, 14736891

Summary:
General Background

Bacteria and fungi generally utilize L-arabinose derived from plant matter via different pathways. The bacterial pathways are shown in L-arabinose degradation I which involves isomerase, kinase and epimerase steps; and in L-arabinose degradation III which involves oxidative, non-phosphorylative steps. The fungal pathway, which involves oxidation and reduction steps followed by a kinase step, is shown here and in the pathway link. The end product of the phosphorylative pathways is D-xylulose 5-phosphate which enters the non-oxidative pentose phosphate pathway as shown in the pathway link ([PMID 11514550] and in [PMID 14736891, 16321042] and reviewed in [PMID 21212945]).

L-arabinose is present in plants as arabinan, a polysaccharide constituent of plant cell wall heteropolysaccharides. Fungi such as Aspergillus niger initially degrade arabinan to the pentose sugar L-arabinose using an extracellular arabinanolytic enzyme system. They can then catabolize L-arabinose as a carbon source intracellularly (in [PMID 16321042]). Expression of the extracellular and intracellular enzymes is specifically and coordinately induced by L-arabinose or L-arabitol (reviewed in [PMID 21212945]).

About This Pathway

The initial steps in this pathway involve reduction and oxidation reactions that produce xylitol which is degraded as shown in the pathway link. In the fungi Aspergillus niger and Trichoderma reesei, deletion analysis suggested that the first step may be catalyzed by at least two enzymes. In Aspergillus niger it is catalyzed by a reductase encoded by gene larA that has a preferred specificity for L-arabinose. A candidate for the remaining activity in this organism is D-xylose reductase encoded by gene xyrA (not shown). In Trichoderma reesei the first step appears to be mainly catalyzed by aldose reductase encoded by gene xyl1 which also catalyzes the first step in α-D-xylopyranose catabolism (see pathway xylose degradation II). As shown in pathway xylose degradation II, α-D-xylopyranose is also catabolized by fungi to xylitol. The reduction of L-xylulose to xylitol has been shown to be catalyzed by the product of gene lxrA in Aspergillus niger and by the product of gene lxr3 in Trichoderma reesei, with both enzymes being phylogenetically distinct ([PMID 20654618, 23506391] and in [PMID 21212945]). Pathway galactose degradation IV shows that some fungi also catabolize the hexose D-galactose to galactitol. Reviewed in [PMID 21212945].
